Type: stimulus
Organism: Homo sapiens

Targets:
- [this stimulus] up-regulates Viral_dsRNA (stimulus) (indirect). PMID 31226023

Regulator: Viral_replication
Identifier: SIGNOR-ST23